One subsystem of iEcE24377_1341, a genome-scale metabolic model of Escherichia coli O139:H28 str. E24377A: 2 reactions and 6 genes.

- Periplasmic lipid A binding protein + 1' Phosphoethanolamin lipidIVa -> 1' Phosphoethanolamin lipidIVa in the periplasm. Phosphoethanolamine lipid IVa transport via vector periplasm to extracellular, encoded by (lptB [EcE24377A_3689] and EcE24377A_4834 and EcE24377A_4835) or (lptB [EcE24377A_3689] and EcE24377A_4834 and EcE24377A_4835 and EcE24377A_3687). MetaNetX MNXR138264.
- 1' Phosphoethanolamin lipidIVa [periplasm] -> Periplasmic lipid A binding protein [periplasm] + 1' Phosphoethanolamin lipidIVa [extracellular space]. Phosphoethanolamine lipid IVa transport via vector periplasm to extracellular, encoded by imp [EcE24377A_0058] and EcE24377A_0667. MetaNetX MNXR138265.

Subsystem: Lipopolysaccharide Biosynthesis Recycling